Enzyme: 2-oxoethane-1-sulfonamide synthase
EC 1.13.11.95
Class: Oxidoreductases > Acting on single donors with incorporation of molecular oxygen (oxygenases) > With incorporation of two atoms of oxygen
Systematic name: L-cysteine:oxygen oxidoreductase (2-oxoethane-1-sulfonamide-forming)
Also called: sbzM (gene name)

[Reaction]
- L-cysteine + 2 O2 = 2-oxoethane-1-sulfonamide + CO2 + H2O (overall reaction)
- (1a) L-cysteine + O2 = (Z)-(2-aminovinyl)sulfanolate + CO2 + H2O
- (1b) (Z)-(2-aminovinyl)sulfanolate + O2 = (Z)-2-aminoethene-1-sulfonate
- (1c) (Z)-2-aminoethene-1-sulfonate + H2O = 2-oxoethane-1-sulfonamide + H2O

[Reactions in KEGG]
- L-Cysteine + 2 Oxygen <=> 2-Oxoethane-1-sulfonamide + CO2 + H2O (R13404)
- L-Cysteine + Oxygen <=> (Z)-(2-Aminovinyl)sulfanolate + CO2 + H2O (R13405)
- (Z)-(2-Aminovinyl)sulfanolate + Oxygen <=> (Z)-2-Aminoethene-1-sulfonate (R13406)
- (Z)-2-Aminoethene-1-sulfonate + H2O <=> 2-Oxoethane-1-sulfonamide + H2O (R13407)

[Substrates]
- L-cysteine; O2; (Z)-(2-aminovinyl)sulfanolate; (Z)-2-aminoethene-1-sulfonate; H2O

[Products]
- 2-oxoethane-1-sulfonamide; CO2; H2O; (Z)-(2-aminovinyl)sulfanolate; (Z)-2-aminoethene-1-sulfonate

[Comment]
- The enzyme, characterized from the bacterium Streptomyces sp. NCIMB40513, is a cupin dioxygenase that participates in the biosynthesis of the monoterpene alkaloids altemicidin, SB-203207 and SB-203208. The enzyme catalyses a complex transformation: it first catalyses a monooxygenation of the sulfur atom, which results in decarboxylation and formation of (Z)-(2-aminovinyl)sulfanolate. This is followed by a dioxygenation of the sulfur atom, forming (Z)-2-aminoethene-1-sulfonate. The resulting compound is unstable and undergoes an intramolecular rearrangement in which the amino group moves onto the oxidized sulfur atom, displacing an oxygen atom in the form of a water molecule and forming an SN bond. Another water molecule (not shown in the overall reaction) donates an oxygen atom that replaces the nitrogen at the other end of the molecule.

[Orthologs]
- 2-oxoethane-1-sulfonamide synthase (sbzM, K28015)

[History]
- EC 1.13.11.95 created 2024

[References]
- Hu Z et al. Aminoacyl sulfonamide assembly in SB-203208 biosynthesis. Nat Commun 10:184 (2019) PMID:30643149
